Fungal Polysaccharides
Rattus norvegicus, Comparative Toxicogenomics Database, MeSH D062610

Fungal Polysaccharides results in increased expression of mRNA:
- Bax, Ccl6, Il1f10, Ltb, Nr3c1, Tp53 (PMID 27181935)

Fungal Polysaccharides results in decreased expression of mRNA:
- Ccr3, Fos (PMID 27181935)

Interactions in context:
- Fungal Polysaccharides inhibits the reaction [Doxorubicin results in increased expression of ATRX mRNA] (PMID 27181935)
- Fungal Polysaccharides inhibits the reaction [Doxorubicin results in decreased expression of BARD1 mRNA] (PMID 27181935)
- Fungal Polysaccharides inhibits the reaction [Doxorubicin results in increased expression of BAX mRNA] (PMID 27181935)
- Fungal Polysaccharides inhibits the reaction [Doxorubicin results in increased expression of BBC3 mRNA] (PMID 27181935)
- Fungal Polysaccharides inhibits the reaction [Doxorubicin results in increased expression of CCL12 mRNA] (PMID 27181935)
- Fungal Polysaccharides inhibits the reaction [Doxorubicin results in increased expression of CCL2 mRNA] (PMID 27181935)
- Fungal Polysaccharides inhibits the reaction [Doxorubicin results in increased expression of CCL3 mRNA] (PMID 27181935)
- Fungal Polysaccharides inhibits the reaction [Doxorubicin results in increased expression of CCL4 mRNA] (PMID 27181935)
- Doxorubicin inhibits the reaction [Fungal Polysaccharides results in increased expression of CCL6 mRNA] (PMID 27181935)
- Fungal Polysaccharides inhibits the reaction [Doxorubicin results in increased expression of CCR1 mRNA] (PMID 27181935)
- [Doxorubicin co-treated with Fungal Polysaccharides] results in decreased expression of CCR2 mRNA (PMID 27181935)
- Doxorubicin inhibits the reaction [Fungal Polysaccharides results in decreased expression of CCR3 mRNA] (PMID 27181935)
- Fungal Polysaccharides inhibits the reaction [Doxorubicin results in decreased expression of CCR3 mRNA] (PMID 27181935)
- Fungal Polysaccharides promotes the reaction [Doxorubicin results in decreased expression of CD40 mRNA] (PMID 27181935)
- Fungal Polysaccharides inhibits the reaction [Doxorubicin results in increased expression of CDC25A mRNA] (PMID 27181935)
- Fungal Polysaccharides inhibits the reaction [Doxorubicin results in increased expression of CDKN1A mRNA] (PMID 27181935)
- Fungal Polysaccharides inhibits the reaction [Doxorubicin results in decreased expression of CHEK2 mRNA] (PMID 27181935)
- Fungal Polysaccharides inhibits the reaction [Doxorubicin results in increased expression of CXCL10 mRNA] (PMID 27181935)
- Fungal Polysaccharides inhibits the reaction [Doxorubicin results in increased expression of CXCR1 mRNA] (PMID 27181935)
- Fungal Polysaccharides inhibits the reaction [Doxorubicin results in increased expression of CXCR4 mRNA] (PMID 27181935)
- Fungal Polysaccharides inhibits the reaction [[Dietary Fats co-treated with Streptozocin] results in decreased expression of CYP7A1 mRNA] (PMID 31100278)
- Fungal Polysaccharides inhibits the reaction [[Dietary Fats co-treated with Streptozocin] results in decreased expression of CYP7A1 protein] (PMID 31100278)
- Fungal Polysaccharides inhibits the reaction [Doxorubicin results in decreased expression of DCLRE1A mRNA] (PMID 27181935)
- Fungal Polysaccharides inhibits the reaction [Doxorubicin results in decreased expression of EXO1 mRNA] (PMID 27181935)
- Fungal Polysaccharides inhibits the reaction [Doxorubicin results in decreased expression of FANCD2 mRNA] (PMID 27181935)
- Fungal Polysaccharides inhibits the reaction [Doxorubicin results in increased expression of FASLG mRNA] (PMID 27181935)
- Fungal Polysaccharides inhibits the reaction [[Dietary Fats co-treated with Streptozocin] results in increased activity of GPT protein] (PMID 31100278)
- Fungal Polysaccharides inhibits the reaction [Doxorubicin results in increased expression of IL10 mRNA] (PMID 27181935)
- Fungal Polysaccharides inhibits the reaction [Doxorubicin results in increased expression of IL10RB mRNA] (PMID 27181935)
- Doxorubicin inhibits the reaction [Fungal Polysaccharides results in increased expression of IL1F10 mRNA] (PMID 27181935)
- Fungal Polysaccharides inhibits the reaction [Doxorubicin results in increased expression of IL1F10 mRNA] (PMID 27181935)
- Fungal Polysaccharides inhibits the reaction [Doxorubicin results in increased expression of IL1R1 mRNA] (PMID 27181935)
- Fungal Polysaccharides inhibits the reaction [Doxorubicin results in increased expression of IL1RAP mRNA] (PMID 27181935)
- Fungal Polysaccharides inhibits the reaction [Doxorubicin results in increased expression of IL1RN mRNA] (PMID 27181935)
- [Doxorubicin co-treated with Fungal Polysaccharides] results in decreased expression of IL23A mRNA (PMID 27181935)
- [Doxorubicin co-treated with Fungal Polysaccharides] results in decreased expression of IL7 mRNA (PMID 27181935)
- Fungal Polysaccharides inhibits the reaction [Doxorubicin results in increased expression of KNG1 mRNA] (PMID 27181935)
- Fungal Polysaccharides inhibits the reaction [Doxorubicin results in decreased expression of LIG1 mRNA] (PMID 27181935)
- Doxorubicin inhibits the reaction [Fungal Polysaccharides results in increased expression of LTB mRNA] (PMID 27181935)
- [Doxorubicin co-treated with Fungal Polysaccharides] results in decreased expression of LY96 mRNA (PMID 27181935)
- [Doxorubicin co-treated with Fungal Polysaccharides] results in decreased expression of MYD88 mRNA (PMID 27181935)
- Fungal Polysaccharides inhibits the reaction [Doxorubicin results in increased expression of NBN mRNA] (PMID 27181935)
- [Doxorubicin co-treated with Fungal Polysaccharides] results in decreased expression of NFATC3 mRNA (PMID 27181935)
- Fungal Polysaccharides inhibits the reaction [[Dietary Fats co-treated with Streptozocin] results in increased expression of NFKB1 mRNA] (PMID 31100278)
- [Doxorubicin co-treated with Fungal Polysaccharides] results in decreased expression of NOS2 mRNA (PMID 27181935)
- Doxorubicin inhibits the reaction [Fungal Polysaccharides results in increased expression of NR3C1 mRNA] (PMID 27181935)
- Fungal Polysaccharides inhibits the reaction [Doxorubicin results in decreased expression of PCNA mRNA] (PMID 27181935)
- Fungal Polysaccharides inhibits the reaction [Doxorubicin results in decreased expression of PMS1 mRNA] (PMID 27181935)
- Fungal Polysaccharides inhibits the reaction [Doxorubicin results in increased expression of PPP1R15A mRNA] (PMID 27181935)
- Fungal Polysaccharides inhibits the reaction [Doxorubicin results in decreased expression of PTTG1 mRNA] (PMID 27181935)
- Fungal Polysaccharides inhibits the reaction [Doxorubicin results in decreased expression of RAD18 mRNA] (PMID 27181935)
- Fungal Polysaccharides inhibits the reaction [Doxorubicin results in decreased expression of RAD21 mRNA] (PMID 27181935)
- Fungal Polysaccharides inhibits the reaction [Doxorubicin results in decreased expression of RAD51 mRNA] (PMID 27181935)
- Fungal Polysaccharides inhibits the reaction [Doxorubicin results in decreased expression of RAD51B mRNA] (PMID 27181935)
- Fungal Polysaccharides inhibits the reaction [[Dietary Fats co-treated with Streptozocin] results in increased expression of SREBF1 mRNA] (PMID 31100278)
- Fungal Polysaccharides inhibits the reaction [[Dietary Fats co-treated with Streptozocin] results in increased expression of SREBF1 protein] (PMID 31100278)
- [Doxorubicin co-treated with Fungal Polysaccharides] results in decreased expression of TIRAP mRNA (PMID 27181935)
- Fungal Polysaccharides inhibits the reaction [Doxorubicin results in increased expression of TLR1 mRNA] (PMID 27181935)
- [Doxorubicin co-treated with Fungal Polysaccharides] results in decreased expression of TLR2 mRNA (PMID 27181935)
- Fungal Polysaccharides inhibits the reaction [Doxorubicin results in increased expression of TLR6 mRNA] (PMID 27181935)
- Fungal Polysaccharides inhibits the reaction [Doxorubicin results in increased expression of TLR7 mRNA] (PMID 27181935)
- Fungal Polysaccharides inhibits the reaction [[Dietary Fats co-treated with Streptozocin] results in increased expression of TNF mRNA] (PMID 31100278)
- Fungal Polysaccharides inhibits the reaction [[Dietary Fats co-treated with Streptozocin] results in increased expression of TNF protein] (PMID 31100278)
- [Doxorubicin co-treated with Fungal Polysaccharides] results in decreased expression of TNFSF14 mRNA (PMID 27181935)
- [Doxorubicin co-treated with Fungal Polysaccharides] results in decreased expression of TOLLIP mRNA (PMID 27181935)
- Fungal Polysaccharides inhibits the reaction [Doxorubicin results in decreased expression of TOPBP1 mRNA] (PMID 27181935)
- Fungal Polysaccharides inhibits the reaction [Doxorubicin results in decreased expression of XRCC6 mRNA] (PMID 27181935)

Effects on cell and tissue processes:
- Fungal Polysaccharides inhibits the reaction [[Dietary Fats co-treated with Streptozocin] results in increased cholesterol biosynthetic process], in Serum (PMID 31100278)
- Fungal Polysaccharides inhibits the reaction [[Dietary Fats co-treated with Streptozocin] results in increased L-aspartate:2-oxoglutarate aminotransferase activity], in Serum (PMID 31100278)
- Fungal Polysaccharides inhibits the reaction [[Dietary Fats co-treated with Streptozocin] results in increased lipid catabolic process], in Serum (PMID 31100278)
- Fungal Polysaccharides inhibits the reaction [Doxorubicin results in increased positive regulation of inflammatory response], in Liver (PMID 27181935)
- Fungal Polysaccharides inhibits the reaction [Doxorubicin results in increased positive regulation of response to DNA damage stimulus], in Liver (PMID 27181935)
- Fungal Polysaccharides inhibits the reaction [Doxorubicin results in increased regulation of transcription from RNA polymerase II promoter in response to DNA damage], in Liver (PMID 27181935)
- Fungal Polysaccharides inhibits the reaction [[Dietary Fats co-treated with Streptozocin] results in increased triglyceride biosynthetic process], in Serum (PMID 31100278)
